Possible Homo sapiens genes, matched automatically to the figure's text: ID1, MMP9, WASL

Caption: A hypothetical model of the Abi1 signaling that regulates invadopodia formation and the Src pathway in MDA-MB-231 breast cancer cells.
Paper: Abl interactor 1 regulates Src-Id1-matrix metalloproteinase 9 axis and is required for invadopodia formation, extracellular matrix degradation and tumor growth of human breast cancer cells. Xiaolin Sun, et al. Carcinogenesis. 2009 Dec;30(12):2109-2116. PMC2792316, F7
Pathway figure: A hypothetical model of the Abi1 signaling that regulates invadopodia formation and the Src pathway in MDA-MB-231 breast cancer cells
